3-aminomethylindole N-methyltransferase
Rhea reaction RHEA:52264

Enzyme classification: EC 2.1.1.340, 3-aminomethylindole N-methyltransferase
Equation: 3-(aminomethyl)indole + 2 S-adenosyl-L-methionine = gramine + 2 S-adenosyl-L-homocysteine + 2 H(+)
Left side:
- 3-(aminomethyl)indole [indol-3-ylmethylamine(1+)]: CHEBI:136514; formula C9H11N2, charge 1; SMILES [NH3+]Cc1c[nH]c2ccccc12
- 2 x S-adenosyl-L-methionine [S-adenosyl-L-methionine zwitterion]: CHEBI:59789; formula C15H23N6O5S, charge 1; SMILES C[S+](CC[C@H]([NH3+])C(=O)[O-])C[C@H]1O[C@@H](n2cnc3c(N)ncnc32)[C@H](O)[C@@H]1O
Right side:
- gramine [gramine(1+)]: CHEBI:136516; formula C11H15N2, charge 1; SMILES C[NH+](C)Cc1c[nH]c2ccccc12
- 2 x S-adenosyl-L-homocysteine [S-adenosyl-L-homocysteine zwitterion]: CHEBI:57856; formula C14H20N6O5S, charge 0; SMILES Nc1ncnc2c1ncn2[C@@H]1O[C@H](CSCC[C@H]([NH3+])C(=O)[O-])[C@@H](O)[C@H]1O
- 2 x H(+) [hydron]: CHEBI:15378; formula H, charge 1; SMILES [H+]
Reaction SMILES (left to right): [NH3+]CC1=CNC2=CC=CC=C12.C[S+](CC[C@H]([NH3+])C(=O)[O-])C[C@H]1O[C@@H](N2C=NC3=C2N=CN=C3N)[C@H](O)[C@@H]1O.C[S+](CC[C@H]([NH3+])C(=O)[O-])C[C@H]1O[C@@H](N2C=NC3=C2N=CN=C3N)[C@H](O)[C@@H]1O>>C[NH+](C)CC1=CNC2=CC=CC=C12.NC1=NC=NC2=C1N=CN2[C@@H]1O[C@H](CSCC[C@H]([NH3+])C(=O)[O-])[C@@H](O)[C@H]1O.NC1=NC=NC2=C1N=CN2[C@@H]1O[C@H](CSCC[C@H]([NH3+])C(=O)[O-])[C@@H](O)[C@H]1O.[H+].[H+]
Status: approved, chemically balanced.
Gene Ontology function: GO:0102913 3-aminomethylindole N-methyltransferase activity
Cross-references: MetaCyc RXN-18224; KEGG R11697
Comment: Mutli-step reaction: RHEA:52268 andf RHEA:52272

Enzymes curated in Swiss-Prot (1 proteins, 1 organisms):
- Hordeum vulgare subsp. vulgare (Domesticated barley): 3-aminomethylindole N-methyltransferase (Q96565; experimental; PMID:16664431, PMID:16930646)

Literature: PMID:16664431, PMID:16930646
